Relations of Homo sapiens CPT1A in Recon X, through Pathway Commons
Pathway Commons derived these pairs by rule from the database's reactions. Any PMIDs belong to those reactions, and may not test the pair.

CPT1A catalyses a step that follows the step catalysed by AACS [PMID 44, 3955080, 7551818, 7977144, 8214594, 8491807 and 31 more]; AANAT [PMID 44, 3955080, 7551818, 7977144, 8214594, 8491807 and 32 more]; ABCD1 [PMID 1988962, 17039367, 18854420]; ACACA [PMID 12651823, 18192268]; ACACB [PMID 12651823, 18192268]; ACAT2 [PMID 44, 3955080, 7551818, 7977144, 8214594, 8491807 and 30 more]; ACOT12 [PMID 44, 3955080, 6109001, 7551818, 7977144, 8214594 and 32 more]; ACOT6 [PMID 44, 1988962, 3955080, 7551818, 7977144, 8214594 and 40 more]; ACP2 [PMID 44, 3741411, 3955080, 6884990, 7551818, 7977144 and 34 more]; ACP3 [PMID 44, 3741411, 3955080, 6884990, 7551818, 7977144 and 34 more]; ACP5 [PMID 44, 3741411, 3955080, 6884990, 7551818, 7977144 and 34 more]; ACP6 [PMID 44, 3741411, 3955080, 6884990, 7551818, 7977144 and 34 more]; ACSL1 [PMID 44, 1531127, 1988962, 3955080, 7551818, 7977144 and 41 more]; ACSL3 [PMID 44, 1531127, 1988962, 3955080, 7551818, 7977144 and 42 more]; ACSL4 [PMID 44, 1988962, 3955080, 7551818, 7977144, 8214594 and 38 more]; ACSL5 [PMID 1531127, 1988962, 9344464, 9691089, 10548543, 11356169 and 6 more]; ACSS2 [PMID 10843999, 12623130, 20056909]; AGPAT1 [PMID 44, 838734, 3955080, 7551818, 7977144, 8214594 and 30 more]; AGPAT2 [PMID 44, 3955080, 7551818, 7977144, 8214594, 8491807 and 29 more]; AGPAT4 [PMID 44, 3955080, 6361812, 7551818, 7977144, 8132483 and 32 more]; AGPAT5 [PMID 44, 3955080, 7551818, 7977144, 8214594, 8491807 and 29 more]; ALDH1A3 [PMID 44, 3955080, 6884990, 7551818, 7977144, 8214594 and 30 more]; ALDH3A1 [PMID 44, 3955080, 6884990, 7551818, 7977144, 8214594 and 30 more]; ALDH3B1 [PMID 44, 3955080, 6884990, 7551818, 7977144, 8214594 and 30 more]; ALDH3B2 [PMID 44, 3955080, 6884990, 7551818, 7977144, 8214594 and 30 more].
CPT1A catalyses a step that follows the step catalysed by ALPG [PMID 44, 3741411, 3955080, 6884990, 7551818, 7977144 and 34 more]; ALPI [PMID 44, 3741411, 3955080, 6884990, 7551818, 7977144 and 34 more]; ALPL [PMID 44, 3741411, 3955080, 6884990, 7551818, 7977144 and 34 more]; ALPP [PMID 44, 3741411, 3955080, 6884990, 7551818, 7977144 and 34 more]; BAAT [PMID 44, 1988962, 3955080, 7551818, 7977144, 8214594 and 43 more]; BBOX1 [PMID 44, 1988962, 3955080, 7551818, 7977144, 8214594 and 31 more]; CHAT [PMID 44, 3955080, 7551818, 7977144, 8214594, 8491807 and 30 more]; COASY [PMID 44, 3955080, 7551818, 7977144, 8214594, 8491807 and 30 more]; CPT1B [PMID 44, 1988962, 3955080, 7551818, 7977144, 8214594 and 32 more]; CPT1C [PMID 44, 1988962, 3955080, 7551818, 7977144, 8214594 and 31 more]; DBI [PMID 44, 7977144, 8001684, 8214594, 8491807, 8496747 and 11 more]; DGAT1 [PMID 44, 3955080, 7551818, 7977144, 8214594, 8491807 and 30 more]; DGAT2 [PMID 44, 3955080, 7551818, 7977144, 8214594, 8491807 and 30 more]; EGFR [PMID 6361812, 8132483, 14598172, 18175080, 20591710]; ELOVL2 [PMID 6361812, 8132483, 9691089, 12371743, 14598172, 18175080 and 1 more]; ELOVL4 [PMID 44, 3955080, 7551818, 7977144, 8214594, 8491807 and 32 more]; ELOVL5 [PMID 6361812, 8132483, 9691089, 10970790, 14598172, 18175080 and 1 more]; ELOVL6 [PMID 6361812, 8132483, 9691089, 11567032, 14598172, 18175080 and 1 more]; ENPP1 [PMID 44, 3741411, 3955080, 6884990, 7551818, 7977144 and 34 more]; ESCO1 [PMID 6361812, 8132483, 14598172, 18175080, 20591710]; ESCO2 [PMID 6361812, 8132483, 14598172, 18175080, 20591710]; FADS1 [PMID 1988962]; FADS2; FASN [PMID 44, 1988962, 2669958, 3955080, 7551818, 7567999 and 34 more]; GNPAT [PMID 44, 3955080, 7551818, 7977144, 8214594, 8491807 and 31 more].
CPT1A catalyses a step that follows the step catalysed by GNPNAT1 [PMID 44, 3955080, 7551818, 7977144, 8214594, 8491807 and 29 more]; GPAT4 [PMID 44, 3955080, 7551818, 7977144, 8214594, 8491807 and 29 more]; GPD2 [PMID 44, 1924964, 2009071, 2884217, 3955080, 7341659 and 34 more]; HIBCH [PMID 44, 3955080, 7551818, 7977144, 8214594, 8491807 and 31 more]; HMGCR [PMID 44, 3955080, 6833883, 7551818, 7977144, 8214594 and 33 more]; HMGCS1 [PMID 44, 1358203, 3955080, 7551818, 7913309, 7977144 and 31 more]; HMGCS2 [PMID 44, 1358203, 3955080, 7551818, 7893153, 7977144 and 31 more]; HYAL3 [PMID 6361812, 8132483, 14598172, 18175080, 20591710]; IDH1 [PMID 44, 1735445, 1988962, 2355017, 3955080, 6361812 and 34 more]; IDH2 [PMID 44, 1735445, 1988962, 2355017, 3955080, 6361812 and 34 more]; LEFTY1 [PMID 44, 438652, 3955080, 6173037, 7551818, 7977144 and 33 more]; LPGAT1 [PMID 6361812, 8132483, 14598172, 18175080, 20591710]; MBOAT2 [PMID 6361812, 8132483, 9691089, 14598172, 18175080, 20591710]; MBOAT7 [PMID 6361812, 8132483, 9691089, 14598172, 18175080, 20591710]; MLYCD [PMID 12123667, 12955715, 20056909]; MOGAT1 [PMID 44, 3955080, 7551818, 7977144, 8214594, 8491807 and 29 more]; MOGAT2 [PMID 44, 3955080, 7551818, 7977144, 8214594, 8491807 and 29 more]; NUDT12 [PMID 44, 3741411, 3955080, 6884990, 7551818, 7977144 and 34 more]; OXSM [PMID 6361812, 8132483, 14598172, 18175080, 20591710]; PIGW [PMID 44, 3955080, 7551818, 7977144, 8214594, 8491807 and 29 more]; PNP [PMID 6087295, 9305963, 15748706]; PNPLA3 [PMID 6361812, 8132483, 14598172, 18175080, 20591710]; PYCR1 [PMID 44, 438652, 3955080, 6173037, 7551818, 7977144 and 33 more]; PYCR2 [PMID 44, 438652, 3955080, 6173037, 7551818, 7977144 and 33 more]; PYCR3 [PMID 44, 438652, 3955080, 6173037, 7551818, 7977144 and 33 more].
CPT1A catalyses a step that follows the step catalysed by RPL14 [PMID 10479480]; RRM1 [PMID 1988962, 15907797, 17530838, 18286258]; RRM2 [PMID 1988962, 15907797, 17530838, 18286258]; RRM2B [PMID 1988962, 15907797, 17530838, 18286258]; SAT1 [PMID 44, 3955080, 7551818, 7873553, 7977144, 8214594 and 31 more]; SAT2 [PMID 44, 3955080, 7551818, 7977144, 8214594, 8491807 and 30 more]; SCD [PMID 1988962, 14967823]; SLC22A5 [PMID 44, 1988962, 3955080, 7551818, 7977144, 8214594 and 33 more]; SLC25A16 [PMID 44, 3955080, 7551818, 7977144, 8214594, 8491807 and 29 more]; SLC25A20 [PMID 44, 1988962, 3955080, 7551818, 7977144, 8214594 and 39 more]; SLC27A2 [PMID 44, 3955080, 7551818, 7977144, 8214594, 8491807 and 33 more]; SLC27A3 [PMID 16357361, 16868315, 17495600, 17901542]; SLC27A4 [PMID 9, 2009, 1988962, 10518211, 12856180, 16357361 and 4 more]; SLC27A5 [PMID 16357361, 16868315, 17495600, 17901542]; SLC27A6 [PMID 16357361, 16868315, 17495600, 17901542]; SLC33A1 [PMID 44, 3955080, 6361812, 7551818, 7977144, 8132483 and 31 more]; SOAT1 [PMID 44, 3955080, 7551818, 7977144, 8214594, 8407899 and 33 more]; SOAT2 [PMID 44, 3955080, 7551818, 7977144, 8214594, 8491807 and 30 more]; SPTLC1 [PMID 44, 3955080, 7551818, 7977144, 8214594, 8491807 and 30 more]; SPTLC2 [PMID 44, 3955080, 7551818, 7977144, 8214594, 8491807 and 30 more]; TAFAZZIN [PMID 6361812, 8132483, 14598172, 18175080, 20591710].
CPT1A catalyses a step that precedes the step catalysed by AACS [PMID 44, 1988962, 3955080, 7061490, 7551818, 7977144 and 43 more]; ACAT2 [PMID 44, 1988962, 3955080, 7551818, 7977144, 8214594 and 32 more]; ACLY [PMID 44, 1371749, 1988962, 2295639, 3955080, 7551818 and 47 more]; ACOT12 [PMID 44, 238571, 1988962, 2901103, 3955080, 7551818 and 34 more]; ACOT6 [PMID 44, 1988962, 3955080, 7551818, 7977144, 8214594 and 40 more]; ACP2 [PMID 44, 1988962, 3741411, 3955080, 6884990, 7551818 and 36 more]; ACP3 [PMID 44, 1988962, 3741411, 3955080, 6884990, 7551818 and 36 more]; ACP5 [PMID 44, 1988962, 3741411, 3955080, 6884990, 7551818 and 36 more]; ACP6 [PMID 44, 1988962, 3741411, 3955080, 6884990, 7551818 and 36 more]; ACSBG2 [PMID 44, 1988962, 3955080, 7551818, 7977144, 8214594 and 43 more]; ACSL1 [PMID 44, 1531127, 1988962, 3955080, 7551818, 7977144 and 43 more]; ACSL3 [PMID 44, 1531127, 1988962, 3955080, 7551818, 7977144 and 47 more]; ACSL4 [PMID 44, 1988962, 3955080, 7551818, 7977144, 8214594 and 42 more]; ACSL5 [PMID 44, 1531127, 1988962, 3955080, 7551818, 7977144 and 41 more]; ACSS2 [PMID 44, 1988962, 3955080, 7551818, 7977144, 8214594 and 40 more]; AGPAT4 [PMID 44, 3955080, 6361812, 7551818, 7977144, 8132483 and 31 more]; ALDH1A3 [PMID 44, 1988962, 3955080, 6884990, 7551818, 7977144 and 32 more]; ALDH3A1 [PMID 44, 1988962, 3955080, 6884990, 7551818, 7977144 and 33 more]; ALDH3B1 [PMID 44, 1988962, 3955080, 6884990, 7551818, 7977144 and 33 more]; ALDH3B2 [PMID 44, 1988962, 3955080, 6884990, 7551818, 7977144 and 33 more]; ALPG [PMID 44, 1988962, 3741411, 3955080, 6884990, 7551818 and 36 more]; ALPI [PMID 44, 1988962, 3741411, 3955080, 6884990, 7551818 and 36 more]; ALPL [PMID 44, 1988962, 3741411, 3955080, 6884990, 7551818 and 36 more]; ALPP [PMID 44, 1988962, 3741411, 3955080, 6884990, 7551818 and 36 more]; BAAT [PMID 44, 1988962, 3955080, 7551818, 7977144, 8214594 and 42 more].
CPT1A catalyses a step that precedes the step catalysed by CHAT [PMID 44, 1988962, 3955080, 7551818, 7977144, 8214594 and 31 more]; CPT1B [PMID 44, 1988962, 3955080, 7551818, 7977144, 8214594 and 33 more]; CPT1C [PMID 44, 1988962, 3955080, 7551818, 7977144, 8214594 and 32 more]; DBI [PMID 44, 7977144, 8001684, 8930414, 11859412, 14518824 and 6 more]; EGFR [PMID 44, 3955080, 6361812, 7551818, 7977144, 8132483 and 31 more]; ELOVL2 [PMID 44, 3955080, 6361812, 7551818, 7977144, 8132483 and 31 more]; ELOVL4 [PMID 11138005, 12651823, 15189125, 18192268]; ELOVL5 [PMID 44, 3955080, 6361812, 7551818, 7977144, 8132483 and 31 more]; ELOVL6 [PMID 44, 3955080, 6361812, 7551818, 7977144, 8132483 and 31 more]; ENPP1 [PMID 44, 1988962, 3741411, 3955080, 6884990, 7551818 and 36 more]; ESCO1 [PMID 44, 3955080, 6361812, 7551818, 7977144, 8132483 and 31 more]; ESCO2 [PMID 44, 3955080, 6361812, 7551818, 7977144, 8132483 and 31 more]; FASN [PMID 44, 1988962, 2669958, 3955080, 7551818, 7977144 and 33 more]; GLYCTK [PMID 44, 1988962, 3955080, 4561013, 7551818, 7977144 and 32 more]; GPD2 [PMID 44, 1924964, 1988962, 2009071, 2884217, 3955080 and 35 more]; GUK1 [PMID 15748706]; HYAL3 [PMID 44, 3955080, 6361812, 7551818, 7977144, 8132483 and 31 more]; IDH1 [PMID 44, 1735445, 1988962, 2355017, 3955080, 6361812 and 34 more]; IDH2 [PMID 44, 1735445, 1988962, 2355017, 3955080, 6361812 and 34 more]; LEFTY1 [PMID 44, 438652, 1988962, 3955080, 6173037, 7551818 and 35 more]; LPGAT1 [PMID 44, 3955080, 6361812, 7551818, 7977144, 8132483 and 31 more]; MBOAT2 [PMID 44, 3955080, 6361812, 7551818, 7977144, 8132483 and 31 more]; MBOAT7 [PMID 44, 3955080, 6361812, 7551818, 7977144, 8132483 and 31 more]; MLYCD [PMID 12651823, 18192268]; NUDT12 [PMID 44, 1988962, 3741411, 3955080, 6884990, 7551818 and 36 more].
CPT1A catalyses a step that precedes the step catalysed by OXSM [PMID 44, 3955080, 6361812, 7551818, 7977144, 8132483 and 31 more]; PNPLA3 [PMID 44, 3955080, 6361812, 7551818, 7977144, 8132483 and 31 more]; PYCR1 [PMID 44, 438652, 1988962, 3955080, 6173037, 7551818 and 35 more]; PYCR2 [PMID 44, 438652, 1988962, 3955080, 6173037, 7551818 and 35 more]; PYCR3 [PMID 44, 438652, 1988962, 3955080, 6173037, 7551818 and 35 more]; SLC22A4 [PMID 44, 3955080, 7551818, 7977144, 8214594, 8491807 and 29 more]; SLC22A5 [PMID 44, 3955080, 7551818, 7977144, 8214594, 8491807 and 31 more]; SLC25A16 [PMID 44, 1988962, 3955080, 7551818, 7977144, 8214594 and 41 more]; SLC25A20 [PMID 1988962, 8214594, 8491807, 8496747, 9344464, 9399886 and 11 more]; SLC27A2 [PMID 44, 1988962, 3955080, 7551818, 7977144, 8214594 and 49 more]; SLC27A3 [PMID 44, 1988962, 3955080, 7551818, 7977144, 8214594 and 34 more]; SLC27A4 [PMID 9, 44, 2009, 1988962, 3955080, 7551818 and 41 more]; SLC27A5 [PMID 44, 1988962, 3955080, 7551818, 7977144, 8214594 and 45 more]; SLC27A6 [PMID 44, 1988962, 3955080, 7551818, 7977144, 8214594 and 34 more]; SLC33A1 [PMID 44, 3955080, 6361812, 7551818, 7977144, 8132483 and 31 more]; TAFAZZIN [PMID 44, 3955080, 6361812, 7551818, 7977144, 8132483 and 31 more].
CPT1A controls consumption of (15Z)-tetracosenoyl-CoA; (4Z,7Z,10Z,13Z,16Z)-docosapentaenoyl-CoA; (4Z,7Z,10Z,13Z,16Z,19Z)-docosahexaenoyl-CoA [PMID 1988962]; (5Z,8Z,11Z,14Z,17Z)-icosapentaenoyl-CoA; (6Z,9Z,12Z,15Z)-octadecatetraenoyl-CoA; (6Z,9Z,12Z,15Z,18Z)-tetracosapentaenoyl-CoA; (7Z,10Z,13Z,16Z,19Z)-docosapentaenoyl-CoA; (9Z,12Z,15Z,18Z)-tetracosatetraenoyl-CoA; (9Z,12Z,15Z,18Z,21Z)-Tetracosaheptaenoyl-CoA; (E)-hexadec-2-enoyl-CoA(4-); (R)-3-hydroxybutanoyl-CoA(4-) [PMID 17442642]; (R)-carnitine [PMID 44, 1988962, 3955080, 7551818, 7977144, 8214594 and 30 more]; (S)-3-hydroxydecanoyl-CoA [PMID 44]; (S)-3-hydroxylauroyl-CoA [PMID 44]; (S)-3-hydroxyoctadecanoyl-CoA [PMID 7977144]; (S)-3-hydroxypalmitoyl-CoA [PMID 44]; (S)-3-hydroxytetradecanoyl-CoA; 2'-deoxyguanosine [PMID 15748706]; 2-methylcrotonoyl-CoA(4-) [PMID 8930414, 14518824]; 3-hydroxydecanoylcarnitine [PMID 44]; 3-hydroxydodecanoylcarnitine [PMID 44]; 3-hydroxyhexadecanoylcarnitine [PMID 44]; 3-hydroxyisovaleryl-CoA; O-butanoylcarnitine [PMID 18175080, 20591710]; O-octanoyl-L-carnitine [PMID 20413428, 21083904].
CPT1A controls consumption of adipoyl-CoA; all-cis-icosa-8,11,14-trienoyl-CoA; alpha-linolenoyl-CoA; arachidonoyl-CoA(4-) [PMID 1988962]; butyryl-CoA(4-) [PMID 18175080, 20591710]; coenzyme A(4-) [PMID 44, 3955080, 7551818, 7977144, 8214594, 8491807 and 29 more]; decanoyl-CoA(4-) [PMID 18075239, 18767270]; gamma-linolenoyl-CoA(4-); glutaryl-CoA(5-) [PMID 16602100]; hexacosanoyl-CoA; icosanoyl-CoA; isovaleryl-CoA(4-) [PMID 20591710, 20807522]; lauroyl-CoA(4-) [PMID 3955080, 9498103, 12828998]; malonyl-CoA(5-) [PMID 12651823, 18192268]; myristoyl-CoA(4-) [PMID 12403251, 15653102, 19137688]; octanoyl-CoA(4-) [PMID 20413428, 21083904]; palmitoyl-CoA(4-) [PMID 1988962, 9344464, 9691089, 11356169, 11790793, 14517221 and 2 more]; propionyl-CoA(4-) [PMID 20056909]; stearoyl-CoA(4-) [PMID 1988962]; succinyl-CoA(5-) [PMID 15060085, 29425493]; tetracosanoyl-CoA; trans-2-octadecenoyl-CoA; trans-dodec-2-enoyl-CoA(4-) [PMID 18678604]; trans-oct-2-enoyl-CoA.
CPT1A controls production of (2E)-hexadecenoylcarnitine; (9E)-octadec-9-enoylcarnitine; (R)-3-hydroxybutanoyl-CoA(4-) [PMID 17442642]; (R)-carnitine [PMID 44, 3955080, 7551818, 7977144, 8214594, 8491807 and 29 more]; (S)-3-hydroxydecanoyl-CoA [PMID 44]; (S)-3-hydroxylauroyl-CoA [PMID 44]; (S)-3-hydroxyoctadecanoyl-CoA [PMID 7977144]; (S)-3-hydroxypalmitoyl-CoA [PMID 44]; (S)-3-hydroxytetradecanoyl-CoA; 2'-deoxyguanosine 5'-monophosphate(2-) [PMID 15748706]; 2-methylcrotonoyl-CoA(4-) [PMID 8930414, 14518824]; 3-hydroxydecanoylcarnitine [PMID 44]; 3-hydroxydodecanoylcarnitine [PMID 44]; 3-hydroxyhexadecanoylcarnitine [PMID 44]; 3-hydroxyisovaleryl-CoA; Alpha-Linolenyl carnitine; Cervonyl carnitine [PMID 1988962]; Hexacosanoyl Carnitine; Nervonyl carnitine; O-butanoylcarnitine [PMID 18175080, 20591710]; O-heptadecanoylcarnitine [PMID 1988962]; O-octanoyl-L-carnitine [PMID 20413428, 21083904]; O-palmitoyl-L-carnitine [PMID 1988962, 9344464, 9691089, 11356169, 11790793, 14517221 and 2 more]; Stearidonyl carnitine; Timnodonyl carnitine.
CPT1A controls production of adipoyl-CoA; butyryl-CoA(4-) [PMID 18175080, 20591710]; coenzyme A(4-) [PMID 44, 1988962, 3955080, 7551818, 7977144, 8214594 and 38 more]; decanoyl-CoA(4-) [PMID 18075239, 18767270]; dihomo-gamma-linolenyl carnitine; gamma-Linolenyl carnitine; glutaryl-CoA(5-) [PMID 16602100]; isovaleryl-CoA(4-) [PMID 20591710, 20807522]; lauroyl-CoA(4-) [PMID 3955080, 9498103, 12828998]; malonyl-CoA(5-) [PMID 12651823, 18192268]; myristoyl-CoA(4-) [PMID 12403251, 15653102, 19137688]; octanoyl-CoA(4-) [PMID 20413428, 21083904]; stearoylcarnitine [PMID 1988962]; succinyl-CoA(5-) [PMID 15060085]; tetracosatetraenoyl carnitine; trans-dodec-2-enoyl-CoA(4-) [PMID 18678604]; trans-oct-2-enoyl-CoA.